anthocyanidin acylglucoside and acylsambubioside biosynthesis

Organisms with evidence: Arabidopsis thaliana, Perilla frutescens
Source: MetaCyc
The source copy stores no step order; order and directions below are inferred from shared metabolites.

Identifier: PWY-7679
Pathway class: Anthocyanin Biosynthesis; Metabolic Clusters
Linked pathways: cyanidin-3-O-β-D-glucoside -> anthocyanin biosynthesis; pelargonidin-3-O-β-D-glucoside -> anthocyanin biosynthesis
Expected taxonomic range: Magnoliopsida
Expected taxonomic range: Magnoliopsida

Reaction steps:
1. pelargonidin-3-O-β-D-glucoside + UDP-α-D-xylose => pelargonidin 3-O-β-D-sambubioside + UDP + 2 H+ (EC 2.4.2.51; RXN-16777)
   enzyme: pelargonidin 3-O-glucoside 2''-O-xylosyltransferase, gene not recorded (protein anthocyanidin 3-O-glucoside 2''-O-xylosyltransferase)
2. pelargonidin 3-O-β-D-sambubioside + (E)-4-coumaroyl-CoA => pelargonidin 3-O-β-D-(p-coumaroyl)-sambubioside + coenzyme A (EC 2.3.1.-; RXN-16781)
   enzyme: pelargonidin 3-O-sambubioside 6''-O-p-coumaroyltransferase, gene not recorded (protein anthocyanidin glucoside 6''-O-acyltransferase); inhibited by zinc dichloride, zinc sulfate, copper sulfate, iron(II) sulfate, p-chloromercuribenzoate, calcium chloride
3. pelargonidin 3-O-β-D-sambubioside + (E)-caffeoyl-CoA + H+ => pelargonidin 3-O-β-D-(caffeoyl)-sambubioside + coenzyme A (EC 2.3.1.-; RXN-16782)
   enzyme: pelargonidin 3-O-glucoside 6''-O-caffeoyltransferase, gene not recorded (protein anthocyanidin glucoside 6''-O-acyltransferase); inhibited by copper sulfate, calcium chloride, zinc dichloride, zinc sulfate, iron(II) sulfate, p-chloromercuribenzoate
   follows step 1
4. cyanidin-3-O-β-D-glucoside + UDP-α-D-xylose => cyanidin 3-O-β-D-sambubioside + UDP + H+ (EC 2.4.2.51; RXN-15326)
   enzyme: cyanidin 3-O-glucoside 2-O"-xylosyltransferase [Arabidopsis thaliana], encoded by UGT79B1 (At5g54060)
   enzyme: cyanidin 3-O-glucoside 2''-O-xylosyltransferase, gene not recorded (protein anthocyanidin 3-O-glucoside 2''-O-xylosyltransferase); inhibited by iron(II) sulfate, copper sulfate, cobalt chloride, zinc dichloride, 2-methoxyethanol
5. cyanidin 3-O-β-D-sambubioside + (E)-4-coumaroyl-CoA + H+ => cyanidin 3-O-β-D-(p-coumaroyl)-sambubioside + coenzyme A (EC 2.3.1.-; RXN-15329)
   enzyme: cyanidin 3-O-glucoside-(2"-O-xyloside) 6"-O-acyltransferase [Arabidopsis thaliana], encoded by At1g03495, At1g03940; inhibited by sinapoyl-CoA
   enzyme: cyanidin 3-O-sambubioside 6''-O-p-coumaroyltransferase, gene not recorded (protein anthocyanidin glucoside 6''-O-acyltransferase); inhibited by calcium chloride, zinc dichloride, zinc sulfate, copper sulfate, p-chloromercuribenzoate, iron(II) sulfate
6. cyanidin 3-O-β-D-sambubioside + (E)-caffeoyl-CoA + H+ => cyanidin 3-O-β-D-(caffeoyl)-sambubioside + coenzyme A (EC 2.3.1.-; RXN-16784)
   enzyme: cyanidin 3-O-sambubioside 6''-O-caffeoyltransferase, gene not recorded (protein anthocyanidin glucoside 6''-O-acyltransferase); inhibited by p-chloromercuribenzoate, calcium chloride, zinc dichloride, zinc sulfate, copper sulfate, iron(II) sulfate
   follows step 4
7. pelargonidin-3-O-β-D-glucoside + (E)-caffeoyl-CoA => pelargonidin 3-O-β-D-caffeoylglucoside + coenzyme A + H+ (EC 2.3.1.-; RXN-7997)
   enzyme: pelargonidin 3-O-glucoside 6''-O-caffeoyltransferase, gene not recorded (protein anthocyanidin glucoside 6''-O-acyltransferase); inhibited by calcium chloride, copper sulfate, iron(II) sulfate, p-chloromercuribenzoate, zinc dichloride
   enzyme: caffeoyl-CoA:pelargonidin-3-O-β-D-glucoside-6''-O-acyltransferase [Perilla frutescens], encoded by AT208 (Q9MBC1); inhibited by diethylpyrocarbonate, N-ethylmaleimide, p-chloromercuribenzoate, Al3+, Zn2+
8. (E)-4-coumaroyl-CoA + pelargonidin-3-O-β-D-glucoside => pelargonidin 3-O-β-D-p-coumaroylglucoside + coenzyme A (EC 2.3.1.-; RXN-7998)
   enzyme: pelargonidin 3-O-glucoside 6''-O-p-coumaroyltransferase, gene not recorded (protein anthocyanidin glucoside 6''-O-acyltransferase); inhibited by iron(II) sulfate, p-chloromercuribenzoate, calcium chloride, zinc dichloride, copper sulfate, zinc sulfate
   enzyme: 4-coumaroyl-CoA:pelargonidin-3-O-β-D-glucoside-6''-O-acyltransferase [Perilla frutescens], encoded by AT208 (Q9MBC1); inhibited by diethylpyrocarbonate, Zn2+, Al3+, p-chloromercuribenzoate, N-ethylmaleimide
9. cyanidin-3-O-β-D-glucoside + (E)-4-coumaroyl-CoA => coenzyme A + cyanidin 3-O-β-D-p-coumaroylglucoside (EC 2.3.1.-; RXN-15327)
   enzyme: cyanidin 3-O-glucoside 6''-O-p-coumaroyltransferase, gene not recorded (protein anthocyanidin glucoside 6''-O-acyltransferase); inhibited by zinc sulfate, copper sulfate, iron(II) sulfate, p-chloromercuribenzoate, zinc dichloride, calcium chloride
   enzyme: cyanidin 3-O-glucoside-p-coumaroyltransferase [Arabidopsis thaliana], encoded by At1g03495, At1g03940; inhibited by sinapoyl-CoA
10. cyanidin-3-O-β-D-glucoside + (E)-caffeoyl-CoA => cyanidin 3-O-β-D-caffeoylglucoside + coenzyme A (EC 2.3.1.215; RXN-16783)
   enzyme: cyanidin 3-O-glucoside 6''-O-caffeoyltransferase, gene not recorded (protein anthocyanidin glucoside 6''-O-acyltransferase); inhibited by zinc dichloride, p-chloromercuribenzoate, calcium chloride, iron(II) sulfate, zinc sulfate, copper sulfate

Genes (4): UGT79B1, At1g03495, At1g03940, AT208
